Text mining of the figure suggests these Homo sapiens genes: DAO, TES, BDNF, MPI, GRB2, MOS, NF1, FLNA, ELK1, TNF, TRAF2, FAS, DAXX, MAX, CD14, TAB2, TRAF6, ECSIT, NLK, EGF

Caption: MAPK signaling pathway. Circled genes are significantly upregulated.
Paper: Directional migration and transcriptional analysis of oligodendrocyte precursors subjected to stimulation of electrical signal. Yongchao Li, et al. Am J Physiol Cell Physiol. 2015 Oct 15;309(8):C532-C540. PMC4609655, Fig. 6
Pathway figure: MAPK signaling pathway
